Reaction catalysed:
- biotin + L-lysyl-[protein] + ATP = N(6)-biotinyl-L-lysyl-[protein] + AMP + diphosphate + H(+)
Rhea reactions: biotin + L-lysyl-[protein] + ATP = N(6)-biotinyl-L-lysyl-[protein] + AMP + diphosphate + H(+) (RHEA:11756)
Cofactors recorded on its proteins: NH4(+) (3), K(+) (3)
Pathways recorded on its proteins:
- Cofactor biosynthesis; coenzyme A biosynthesis; CoA from (R)-pantothenate (3)

Swiss-Prot proteins (16 in 16 organisms):
- Arabidopsis thaliana (Mouse-ear cress): HCS1 (Q9SL92)
- Bacillus spizizenii (strain ATCC 23059 / NRRL B-14472 / W23) (Bacillus subtilis subsp. spizizenii): birA (E0U174)
- Bacillus subtilis (strain 168): birA (P0CI75)
- Escherichia coli (strain K12): birA (P06709)
- Haemophilus influenzae (strain ATCC 51907 / DSM 11121 / KW20 / Rd): birA (P46363)
- Homo sapiens (Human): HLCS (P50747)
- Methanocaldococcus jannaschii (strain ATCC 43067 / DSM 2661 / JAL-1 / JCM 10045 / NBRC 100440) (Methanococcus jannaschii): MJ1619 (Q59014)
- Mus musculus (Mouse): Hlcs (Q920N2)
- Mycobacterium tuberculosis (strain ATCC 25618 / H37Rv): birA (I6YFP0)
- Neisseria gonorrhoeae (strain ATCC 700825 / FA 1090): birA/coaX (Q5F5C8)
- Neisseria meningitidis serogroup A / serotype 4A (strain DSM 15465 / Z2491): birA/coaX (Q9JWI7)
- Neisseria meningitidis serogroup B (strain ATCC BAA-335 / MC58): birA/coaX (Q9JXF1)
- Paracoccus denitrificans: birA (P29906)
- Saccharomyces cerevisiae (strain ATCC 204508 / S288c) (Baker's yeast): BPL1 (P48445)
- Salmonella typhimurium (strain LT2 / SGSC1412 / ATCC 700720): birA (P37416)
- Schizosaccharomyces pombe (strain 972 / ATCC 24843) (Fission yeast): bpl1 (O14353)

This is EC 6.3.4.15, biotin--[biotin carboxyl-carrier protein] ligase.
Other names: acetyl-CoA carboxylase biotin holoenzyme synthetase; biotin--[acetyl-CoA-carboxylase] ligase; biotin--[acetyl-CoA carboxylase] synthetase; biotin--protein ligase
Class: Ligases (EC 6.-.-.-) > Forming carbon-nitrogen bonds (EC 6.3.-.-) > Other carbon--nitrogen ligases (EC 6.3.4.-)
Comments:
- The enzyme biotinylates a biotin carboxyl-carrier protein that is part of an acetyl-CoA carboxylase complex, enabling its subsequent carboxylation by EC 6.3.4.14.
- The carboxyl group is eventually transferred to acetyl-CoA by EC 2.1.3.15.
- In some organisms the carrier protein is part of EC 6.4.1.2.
